Organism: Francisella tularensis subsp. holarctica (strain LVS)

Sub-pathway: S-adenosyl-L-methionine from L-methionine
Step 1 of 1: S-adenosylmethionine synthase, gene metK (FTL_1739), UniProt Q2A1N2, EC 2.5.1.6
  L-methionine + ATP + H2O = S-adenosyl-L-methionine + phosphate + diphosphate [RHEA:21080]
  Cofactors: Mg(2+), K(+)
  Location: Cytoplasm
  Evidence for the pathway: by sequence model

Pathway: S-adenosyl-L-methionine biosynthesis (amino-acid biosynthesis) in Francisella tularensis subsp. holarctica (strain LVS).
